Pathway figure: Fig. 1. Overview of the Juvenile Hormone Biosynthetic Pathway (Adapted from Goodman and Cusson))
Paper: Rational design of Lepidoptera-specific insecticidal inhibitors targeting farnesyl diphosphate synthase, a key enzyme of the juvenile hormone biosynthetic pathway. Marie-Ève Picard, et al. J Pestic Sci. 2021 Feb 20;46(1):7-15. PMC7953025, F1

Caption: Fig. 1. Overview of the Juvenile Hormone Biosynthetic Pathway (Adapted from Goodman and Cusson)). This pathway is divided in two branches, the mevalonate pathway and the JH-specific steps. The order of the last two enzymatic steps may vary. Precursors are in bold and enzymes are in italics.
